FBXL16: pathway-derived functional interactions
Reactome functional interaction network. Organism: Homo sapiens.

- FBXL16 acts on [catalysis, same complex, shared input] UBE2A.
- FBXL16 acts on and is acted on by [catalysis, same complex, shared input] CCDC22, COMMD1, CUL1, DCUN1D3, RBX1, RPS27A, SKP1, UBA52, UBB, UBC.
- FBXL16 acts on and is acted on by [catalysis, shared input] BTRC, CCNF, DTX3L, FBXL12, FBXL13, FBXL14, FBXL15, FBXL18, FBXL19, FBXL20, FBXL21P, FBXL22, FBXL3, FBXL4, FBXL5, FBXL7, FBXL8, FBXO10, FBXO11, FBXO15, FBXO17, FBXO2, FBXO21, FBXO22, FBXO27, FBXO30, FBXO31, FBXO32, FBXO4, FBXO40, FBXO41, FBXO44, FBXO6, FBXO7, FBXO9, FBXW10, FBXW11, FBXW12, FBXW2, FBXW4, FBXW5, FBXW7, FBXW8, FBXW9, HECTD2, HERC5, HERC6, HUWE1, LMO7, LONRF1, MIB2, MYLIP, NEDD4L, RBBP6, RBCK1, RLIM, RNF114, RNF115, RNF144B, RNF19A, RNF19B, RNF213, RNF217, SIAH1, SIAH2, SKP2, SMURF2, SPSB1, TRIM21, TRIM36, TRIM69, TRIP12, UBR2, UNKL, WSB1, ZNRF1, ZNRF2.
- FBXL16 is acted on by [catalysis, inhibition, same complex, shared input] DCUN1D1, NEDD8, UBE2M.
- FBXL16 is acted on by [catalysis] COPS2, COPS3, COPS4, COPS5, COPS6, COPS7A, COPS7B, COPS8, GPS1.
- FBXL16 is functionally linked, without direction, to [same complex, shared input] CAND1.